solanesyl diphosphate synthase  (solanesyl diphosphate synthase 1, SPS1, UniProt Q8S948)

Organism: Arabidopsis thaliana
Cofactors: Magnesium
EC: 2.5.1.85

Function
Solanesyl diphosphate synthase is an enzyme localized to the endoplasmic reticulum that catalyzes a reaction in the plastoquinol-9 biosynthesis pathway whereby geranylgeranyl diphosphate is converted into solanesyl diphosphate. In Arabidopsis thaliana, solanesyl diphosphate synthase is encoded by 2 differentially expressed genes (SPS1, SPS2). It requires a magnesium ion as a cofactor.

Reactions catalysed
Geranylgeranyl-PP + 5 Isopentenyl pyrophosphate => Solanesyl-PP + 5 Pyrophosphate